Caption: Major pathways involved in bilirubin production, conjugation, and excretion.Notes: Both the UB and CB forms are bound by albumin in the plasma and interstitial space and by ligandin in the hepatocyte. The mechanism responsible for transporting unconjugated bilirubin into the hepatocyte has not been identified. Bilirubin is conjugated in the liver by the UGT family of enzymes. CB is secreted into the bile by the ATP-coupled ABCC2/MRP2 transporter. CB can be recycled from the hepatocyte to plasma, leaving via, eg, the ABCC3/MRP3 transporter, and taken up by the OATP transport proteins. Renal excretion of CB can become important in obstructive diseases. The terms in red refer to the pathological conditions that influence the different pathways. The solid arrows represent the normal physiological pathways. The black dashed arrows indicate the enterohepatic circulation of bilirubin, which may occur in certain pathological conditions. The green dashed arrows indicate a possible UB excretory pathway that may be important in conditions of severe hyperbilirubinemia.Abbreviations: ATP, adenosine triphosphate; CB, conjugated bilirubin; GI, gastrointestinal; UB, unconjugated bilirubin; UGT, uridine diphosphate glycosyltransferase; ??, the mechanism is unknown.
Paper: Quantitative assessment of the multiple processes responsible for bilirubin homeostasis in health and disease. David G Levitt, et al. Clin Exp Gastroenterol. 2014;7:307-328. PMC4159128, F1
Pathway figure: Major pathways involved in bilirubin production, conjugation, and excretion.Notes: Both the UB and CB forms are bound by albumin in the plasma and interstitial space and by ligandin in the hepatocyte
